Reaction: H(+) (MNXM1) + 5alpha-cholesta-7,24-dien-3beta-ol (MNXM730468) + NADPH (MNXM738702) = 5alpha-cholest-8-en-3beta-ol (MNXM2494) + NADP(+) (MNXM5)
Mass and charge balanced.
Compounds:
- H(+) (MNXM1; mnx:PROTON), H, charge 1, SMILES [H+]
- 5alpha-cholesta-7,24-dien-3beta-ol (MNXM730468; chebi:16290), C27H44O, charge 0, SMILES CC(C)=CCC[C@@H](C)[C@H]1CC[C@H]2C3=CC[C@H]4C[C@@H](O)CC[C@]4(C)[C@H]3CC[C@]12C
- NADPH (MNXM738702; chebi:57783), C21H26N7O17P3, charge -4, SMILES NC(=O)C1=CN([C@@H]2O[C@H](COP(=O)([O-])OP(=O)([O-])OC[C@H]3O[C@@H](N4C=NC5=C4N=CN=C5N)[C@H](OP(=O)([O-])[O-])[C@@H]3O)[C@@H](O)[C@H]2O)C=CC1
- 5alpha-cholest-8-en-3beta-ol (MNXM2494; chebi:16608), C27H46O, charge 0, SMILES CC(C)CCC[C@@H](C)[C@H]1CC[C@H]2C3=C(CC[C@]12C)[C@@]1(C)CC[C@H](O)C[C@@H]1CC3
- NADP(+) (MNXM5; chebi:58349), C21H25N7O17P3, charge -3, SMILES NC(=O)C1=CC=C[N+]([C@@H]2O[C@H](COP(=O)([O-])OP(=O)([O-])OC[C@H]3O[C@@H](N4C=NC5=C4N=CN=C5N)[C@H](OP(=O)([O-])[O-])[C@@H]3O)[C@@H](O)[C@H]2O)=C1

The same reaction in each source database:
- ModelSEED: NADPH + H+ + 5alpha-Cholesta-7,24-dien-3beta-ol = NADP + Zymostenol

Names: RXN66-321; reac_1255

Source identifiers: ModelSEED rxn31046
MetaNetX MNXR179607
